Compound: alpha-N-Acetylneuraminyl-2,3-beta-D-galactosyl-1,4-N-acetyl-beta-D-glucosaminyl-1,3-beta-D-galactosyl-1,4-D-glucosylceramide
KEGG compound C04936
Also called: Neu5Ac-alpha2->3Gal-beta1->4GlcNAc-beta1->3Gal-beta1->4Glc-beta1->1'Cer

[Properties]
  Formula: C56H96N3O31R

[Reactions]
  CMP-N-acetylneuraminate + beta-D-Galactosyl-(1->4)-N-acetyl-beta-D-glucosaminyl-(1->3)-beta-D-galactosyl-(1->4)-beta-D-glucosyl-(1<->1)-ceramide <=> CMP + alpha-N-Acetylneuraminyl-2,3-beta-D-galactosyl-1,4-N-acetyl-beta-D-glucosaminyl-1,3-beta-D-galactosyl-1,4-D-glucosylceramide (R04656, EC 2.4.3.6)

[Pathways]
  Glycosphingolipid biosynthesis - lacto and neolacto series (map00601)
  Metabolic pathways (map01100)

[Networks]
  Blood group carbohydrate antigen biosynthesis (nt06035)

[Comment]
  Generic compound in reaction hierarchy
  Same as: G00062

[Cross-references]
  PubChem: 7478
